fusarenon-X
Homo sapiens, Comparative Toxicogenomics Database, MeSH C002469

Fusarenon-X results in decreased activity of protein:
- AR, PPARG (PMID 27481073)

Fusarenon-X results in increased expression of mRNA:
- ATF6 (PMID 20682335)

Fusarenon-X results in increased phosphorylation of protein:
- EIF2A (PMID 20682335)

Fusarenon-X results in decreased expression of mRNA:
- HSPA5 (PMID 20682335)
